Pathway figure: Four different types of regulated cell death
Paper: Cell Death in Liver Diseases: A Review. Layla Shojaie, et al. Int J Mol Sci. 2020 Dec;21(24):9682. PMC7766597, Figure 1
Text mining of the figure suggests these Homo sapiens genes: TRADD, MLKL, FAS, BID, TAB2, BAX, NLRP1, NLRP3, PRD, AIM2, GPX4

Caption: The four different types of regulated cell death. (A). Apoptosis. Apoptosis is a form of orderly programmed cell death, occurring both via an extrinsic pathway and an intrinsic pathway. In the extrinsic pathway, after a DR is engaged (TNFR as an example depicted here) by its ligand (here, TNF), it oligomerizes and binds the adaptor TRADD, the E3 ubiquitin ligases TRAF2/5, cIAPs, and LUBAC, as well as the kinase RIPK1 to form Complex I. Then, RIPK1 becomes polyubiquitinated and serves as a scaffolding protein for the further recruitment of TAK1-TAB1/2 and IKKα/β-NEMO. TAK1 activates the MAPK pathway, while phosphorylation and the subsequent degradation of IκB leads to NFκB activation and the transcription of pro-survival/inflammatory genes. If RIPK1 is deubiquitinated, it forms Complex IIa, consisting of FADD, TRADD, RIPK1, and caspase 8. Caspase 8 becomes activated in Complex IIa, in turn activating its downstream executioner caspases 3 and 7, leading to apoptosis. In the intrinsic pathway, caspase 8 mediates the cleavage of Bid into tBid. tBid translocates to the mitochondria where it binds BAX/BAK, leading to MOMP and Cytochrome C release. Cytochrome C binds Apaf-1, releasing its auto-inhibitory hold and allowing for its oligomerization, apoptosome formation, and caspase 9 activation. In turn, caspase 9 activates the executioner caspases 3 and 7, leading to apoptosis. (B). Necroptosis occurs when death receptors (such as TNF and FAS) or pattern recognition receptors (such as TLR2/3) are activated in the presence of pan-caspase inhibitors to block apoptosis. In this instance, deubiquitinated RIPK1 forms Complex IIb (also known as the necrosome) by associating with RIPK3 through their shared RIP homology interaction motif (RHIM) to form the necrosome. RIPK3 auto-phosphorylates, polymerizes, and in turn recruits and phospho-activates MLKL to the necrosome (pMLKL). Subsequently, pMLKL translocates to the plasma membrane where it forms a tetramer and permeabilizes the cell membrane causing oncolysis. (C). Pyroptosis. Pyroptosis occurs through two pathways. In the canonical pathway, upon the recognition of external toxins or pathogens, the supramolecular inflammasome (consisting of NLRPs, NLRC4, AIM2, the adaptor ASC, and pro-caspase 1) forms. Pro-caspase 1 undergoes autocatalytic cleavage to form activated caspase 1. In turn, caspase 1 cleaves pro-IL-1β into active IL-1β and GSDMD into GSDMD-C and GSDMD-N. GSDMD-N translocates to the plasma membrane where it forms a pore, releasing DAMPs (such as ATP and HMGB1) and IL-1β. In the noncanonical pathway, the detection of LPS directly activates caspases 4/5/11, which then cleaves GSDMD to form the membrane pore and induce pyroptosis. (D). Ferroptosis. Ferroptosis is a type of regulated cell death that is driven by intracellular lipid peroxidation and is highly dependent on ROS generation and iron availability. Cystine enters the cell by the cystine/glutamate antiporter (System Xc-). Within the cell, cystine is reduced to cysteine, and glutamate cysteine ligase (GCL) catalyzes the synthesis of γ-glutamyl cysteine from glutamate and cysteine. Glutathione synthase (GS) generates glutathione (GSH) by adding glycine. GSH reduces free radicals when it is reduced to GSSG by glutathione peroxidase-4 (GPX4). GPX4 and other free radical scavengers such a ferrostatin-1 inhibit lipid peroxidation (lipid-ROS). In the absence of GPX4, lipid peroxides accumulate driving ferroptosis. Abbreviations: AIM2: absent in melanoma-2, APAF1: apoptotic peptidase activating factor 1, ASC: apoptosis-associated speck-like protein containing a CARD, ATP: adenosine triphosphate, BAK: BCL2 antagonist/killer, BAX: BCL-2-like protein 4, CASP: caspase, cIAPs: cellular inhibitor of apoptosis, DAMP: danger-associated molecular patterns, DR: death receptor, FADD: Fas associated via death domain, GCL: glutamate cysteine ligase, GPX4: glutathione peroxidase-4, GS: glutathione synthase, GSDMD: gasdermin D, IL: interleukin, HMGB1: high mobility group box 1, IKKα/β: IKB kinase, LPS: lipopolysaccharide, LUBAC: linear ubiquitin chain assembly complex, MAPK: mitogen-activated protein kinase, MLKL: pseudokinase mixed lineage domain-like, MOMP: mitochondrial outer membrane pore formation, NEMO: NF kappa B essential modulator, NLRC: NLR family CARD domain-containing protein, NLRP: NOD-like receptor family, pyrin domain-containing, RHIM: RIP homology interaction motif, RIPK1/3: receptor-interacting protein kinase 1/3, ROS: reactive oxygen species, TAB1/2: TAK binding protein, TAK1: transforming growth factor-activated kinase-1, TLR2/3: Toll-like receptors 2/3, TNF: tumor necrosis factor, TNFR: tumor Necrosis Factor Receptor, TRADD: TNFR-associated death domain, TRAF2/5: TNF receptor-associated factors 2/5.
